An omic and multidimensional spatial atlas from serial biopsies of an evolving metastatic breast cancer
An omic and multidimensional spatial atlas from serial biopsies of an evolving metastatic breast cancer. Brett E. Johnson, et al. Cell Rep Med. 2022 Feb 15;3(2):100525. PMC8861971, F7

Mechanisms of therapeutic resistance and response suggested by RPPA(A) Phosphorylation and inferred activation of the PI3K/AKT/mTOR pathway affected by everolimus in Bx2. Decreased phosphorylation of S6 downstream of mTORC1 likely resulted from everolimus inhibition, but increased phosphorylation of proteins downstream of PI3K and AKT, possibly through mutant PI3K E542K activity and/or feedback signaling to mTORC2, may have provided continued oncogenic signaling in the presence of this drug. Proteins are noted as increased activating phosphorylation (>1.4×, red), increased inhibitory phosphorylation (>1.4×, pink), decreased activating phosphorylation (<0.7×, green), or unchanged/unknown phosphorylation (yellow). Changes in phosphorylation in Bx2 versus Bx1: PDK1 = 1.45×, AKT T308 = 1.20×, AKT S473 = 2.69×, TSC2 = 1.43×, GSK3A/B = 1.71×, MDM2 = 1.75×, p70S6K1 = 0.92×, 4EBP1 = 1.37×, S6 S235/236 = 0.69×, S240/244 = 0.14×.(B) Activation status for cell cycle regulatory pathways affected by palbociclib in Bx2, as inferred from total and phosphoprotein levels. Palbociclib blocks cell division in responsive cells by inhibiting CDK4/6 phosphorylation of RB1, but Bx2 had continued high levels of phospho-RB1 and cell proliferation under treatment with this drug (RB1 P-S807/811 = 0.98× versus pre-treatment Bx1). This is possibly due to degradation of the CDK2 inhibitor p21 (0.50× versus Bx1) by activated PI3K/AKT signaling (see A), which would activate canonical cyclin E/CDK2 complexes to drive cells through G1-S. Alternatively, cell division might be proceeding through the formation of non-canonical cyclin D1/CDK2 complexes because of amplified CCND1 (B), high levels of cyclin D1 protein (1.67× versus Bx1), and low p21. CDK2 activation can be countered with the broad-spectrum CDK inhibitor abemaciclib. Inferred activation status is based on total protein levels or phosphorylation and is designated as relative increases (red), decreases (green), or unchanged/unknown (yellow).See also E and .

Possible Homo sapiens genes, matched automatically to the figure's text: PDK1, MDM2, TSC1, CDK4, CDK2, RB1
Possible Mus musculus genes, matched automatically to the figure's text: Pdk1, Mdm2, Tsc1, Cdk4, Cdk2, Rb1
